# Tryptophan synthase alpha chain (gene TRPA, UniProt A6L7N1, HMDBP13304)

Organism: Phocaeicola vulgatus ATCC 8482
EC: 4.2.1.20
Specific function: The alpha subunit is responsible for the aldol cleavage of indoleglycerol phosphate to indole and glyceraldehyde 3-phosphate.
Domains: Trp_syntA (PF00290)

## Pathways
Biosynthesis of amino acids (map01230); Biosynthesis of secondary metabolites (map01110); Glycine, serine and threonine metabolism (map00260); L-tryptophan biosynthesis; Phenylalanine, tyrosine and tryptophan biosynthesis (map00400)

## Gene Ontology
Molecular function: tryptophan synthase activity

## References
PMID 17579514